OR6C6 (olfactory receptor, family 6, subfamily C, member 6)
Signalling relations curated in SPIKE. Organism: Homo sapiens.

- Member of: Olfactory receptors-F6 (family)